Pathway figure: Schematic overview of potential links between calcium, hormonal and developmental signals and cell cycle regulators; note that the proposed scheme is not complete
Paper: Cell-cycle control as a target for calcium, hormonal and developmental signals: the role of phosphorylation in the retinoblastoma-centred pathway. Dénes Dudits, et al. Ann Bot. 2011 May;107(7):1193-1202. PMC3091804, F1
Possible Homo sapiens genes, matched automatically to the figure's text: E2F4, E2F7, CDC6, KRIT1, E2F5, E2F2, E2F1, E2F6, E2F3, PPP3CB, E2F8, CDT1, PPP3CA, PPP3R1, SULT1A3, GEM, PPP3R2, PPP3CC, DBNL, ACSL5, APTX, TNFSF14

Caption: Schematic overview of potential links between calcium, hormonal and developmental signals and cell cycle regulators; note that the proposed scheme is not complete. Abbreviations: CK, cytokinin; E2F/DP, transcription factors; RBR, retinoblastoma-related protein; P, phospho-protein; CYC, cyclin; CDK, cyclin-dependent kinase; PP2A, phosphatase; SCR, SCARECROW; SHR, SHORT ROOT; SCF, SKP1 + CULLIN + F-box (SKP2); EBP1, plant homologue of epidermal growth factor-binding protein; SKP2, F-box protein; STM, SHOOT MERISTEMLESS; KRP, CDK inhibitor; CaM, calmodulin; CPK, calmodulin-like domain protein kinase; ABAP1, armadillo BTB Arabidopsis protein 1; TCP24, transcription factor; CDT1, DNA replication-licensing factor; ABP1, auxin-binding protein 1; ANT, aintegumenta; ARGOS, auxin-regulated gene in organ size; AXR1, RUB1-activating enzyme; ABA, abscisic acid; GL2, GLABRA (root hair); GEM, GL2 expression regulator; ACS5, 1-aminocyclo-propane-1-carboxil acid synthase. For detail see the text.
